# transcription initiation factor TFIID/TFIIF subunit
KEGG ortholog K03140
Symbol: TAF14

Pathways:
* Basal transcription factors (map03022)
* ATP-dependent chromatin remodeling (map03082)

Functional classification:
* KEGG Orthology (KO) > Brite Hierarchies > Protein families: genetic information processing > Transcription machinery
* KEGG Orthology (KO) > Brite Hierarchies > Protein families: genetic information processing > Chromosome and associated proteins
* Transcription machinery > Eukaryotic type > RNA polymerase II system > Basal transcription factors > TFIID
* Transcription machinery > Eukaryotic type > RNA polymerase II system > Coactivators > SWI/SNF complex
* Chromosome and associated proteins > Eukaryotic type > Histone modification proteins > HAT complexes > NuA3 complex
* Chromosome and associated proteins > Eukaryotic type > Chromatin remodeling factors > INO80 complex (yeast)
* Chromosome and associated proteins > Eukaryotic type > Chromatin remodeling factors > SWI/SNF complex

Genes in model organisms:
* Saccharomyces cerevisiae (budding yeast): TAF14
* Schizosaccharomyces pombe (fission yeast): tfg3

Cross-references:
* GO: 0016251

References:
* Sanders SL et al. Molecular characterization of Saccharomyces cerevisiae TFIID. Mol Cell Biol 22:6000-13 (2002) doi:10.1128/MCB.22.16.6000-6013.2002
* Schulze JM et al. The YEATS domain of Taf14 in Saccharomyces cerevisiae has a negative impact on cell growth. Mol Genet Genomics 283:365-80 (2010) doi:10.1007/s00438-010-0523-x
